# Long-term potentiation - Homo sapiens (human)
KEGG pathway hsa04720
Organism: Homo sapiens (human) (Eukaryotes > Animals > Mammals > Primates)
Class: Organismal Systems > Nervous system

Hippocampal long-term potentiation (LTP), a long-lasting increase in synaptic efficacy, is the molecular basis for learning and memory. Tetanic stimulation of afferents in the CA1 region of the hippocampus induces glutamate release and activation of glutamate receptors in dendritic spines. A large increase in [Ca2+]i resulting from influx through NMDA receptors leads to constitutive activation of CaM kinase II (CaM KII) . Constitutively active CaM kinase II phosphorylates AMPA receptors, resulting in potentiation of the ionic conductance of AMPA receptors. Early-phase LTP (E-LTP) expression is due, in part, to this phosphorylation of the AMPA receptor. It is hypothesized that postsynaptic Ca2+ increases generated through NMDA receptors activate several signal transduction pathways including the Erk/MAP kinase and cAMP regulatory pathways. The convergence of these pathways at the level of the CREB/CRE transcriptional pathway may increase expression of a family of genes required for late-phase LTP (L-LTP).

Interactions and regulation
* L-Glutamate activates GRIA1/GRIA2, GRIN1 group (GRIN1, GRIN2A, GRIN2B, GRIN2C, GRIN2D) and GRM1/GRM5.
* GRIA1/GRIA2 acts indirectly on GRIN1 group.
* GRIN1 group is linked to CALML6 group (CALML6, CALML5, CALM1, CALM2, CALM3, CALML3, CALML4) via Calcium cation.
* CALML6 group is linked to CACNA1C and ITPR1/ITPR2/ITPR3 via Calcium cation.
* CALML6 group activates PPP3CA group (PPP3CA, PPP3CB, PPP3CC, PPP3R1, PPP3R2), ADCY1/ADCY8, CAMK2A group (CAMK2A, CAMK2B, CAMK2D, CAMK2G), HRAS/KRAS/NRAS and CAMK4.
* ADCY1/ADCY8 is linked to PRKACA/PRKACB/PRKACG and RAPGEF3 via 3',5'-Cyclic AMP.
* RAPGEF3 activates RAP1A/RAP1B.
* RAP1A/RAP1B activates ARAF/RAF1/BRAF.
* ARAF/RAF1/BRAF activates MAP2K1/MAP2K2.
* MAP2K1/MAP2K2 activates MAPK1/MAPK3.
* MAPK1/MAPK3 activates RPS6KA6 group (RPS6KA6, RPS6KA1, RPS6KA2, RPS6KA3).
* RPS6KA6 group activates ATF4 by phosphorylation.
* PRKACA/PRKACB/PRKACG activates RAP1A/RAP1B and MAPK1/MAPK3.
* PRKACA/PRKACB/PRKACG activates GRIA1/GRIA2 and PPP1R1A by phosphorylation.
* PPP1R1A inhibits PPP1CA/PPP1CB/PPP1CC.
* PPP1CA/PPP1CB/PPP1CC inhibits CAMK2A group.
* CAMK2A group activates GRM1/GRM5.
* CAMK2A group activates GRIA1/GRIA2 by phosphorylation.
* CAMK2A group acts indirectly on MAPK1/MAPK3.
* GRM1/GRM5 activates GNAQ.
* GNAQ activates PLCB1 group (PLCB1, PLCB2, PLCB3, PLCB4).
* PLCB1 group is linked to PRKCA/PRKCB/PRKCG via Diacylglycerol.
* PLCB1 group is linked to ITPR1/ITPR2/ITPR3 via D-myo-Inositol 1,4,5-trisphosphate.
* PRKCA/PRKCB/PRKCG acts indirectly on GRIN1 group.
* PPP3CA group inhibits PPP1R1A.
* HRAS/KRAS/NRAS activates ARAF/RAF1/BRAF.
* CAMK4 activates CREBBP/EP300 by phosphorylation.
* CREBBP/EP300 binds ATF4.

Genes
* RAPGEF3 (10411): Rap guanine nucleotide exchange factor 3 [K08014]
* ADCY1 (107): adenylate cyclase 1 [K08041; EC 4.6.1.1]
* ADCY8 (114): adenylate cyclase 8 [K08048; EC 4.6.1.1]
* CREBBP (1387): CREB binding lysine acetyltransferase [K04498; EC 2.3.1.48]
* CALML6 (163688): calmodulin like 6 [K02183]
* EP300 (2033): EP300 lysine acetyltransferase [K04498; EC 2.3.1.48]
* PLCB1 (23236): phospholipase C beta 1 [K05858; EC 3.1.4.11]
* RPS6KA6 (27330): ribosomal protein S6 kinase A6 [K04373; EC 2.7.11.1]
* GNAQ (2776): G protein subunit alpha q [K04634]
* GRIA1 (2890): glutamate ionotropic receptor AMPA type subunit 1 [K05197]
* GRIA2 (2891): glutamate ionotropic receptor AMPA type subunit 2 [K05198]
* GRIN1 (2902): glutamate ionotropic receptor NMDA type subunit 1 [K05208]
* GRIN2A (2903): glutamate ionotropic receptor NMDA type subunit 2A [K05209]
* GRIN2B (2904): glutamate ionotropic receptor NMDA type subunit 2B [K05210]
* GRIN2C (2905): glutamate ionotropic receptor NMDA type subunit 2C [K05211]
* GRIN2D (2906): glutamate ionotropic receptor NMDA type subunit 2D [K05212]
* GRM1 (2911): glutamate metabotropic receptor 1 [K04603]
* GRM5 (2915): glutamate metabotropic receptor 5 [K04604]
* HRAS (3265): HRas proto-oncogene, GTPase [K02833]
* ARAF (369): A-Raf proto-oncogene, serine/threonine kinase [K08845; EC 2.7.11.1]
* ITPR1 (3708): inositol 1,4,5-trisphosphate receptor type 1 [K04958]
* ITPR2 (3709): inositol 1,4,5-trisphosphate receptor type 2 [K04959]
* ITPR3 (3710): inositol 1,4,5-trisphosphate receptor type 3 [K04960]
* KRAS (3845): KRAS proto-oncogene, GTPase [K07827]
* ATF4 (468): activating transcription factor 4 [K04374]
* NRAS (4893): NRAS proto-oncogene, GTPase [K07828]
* CALML5 (51806): calmodulin like 5 [K02183]
* PLCB2 (5330): phospholipase C beta 2 [K05858; EC 3.1.4.11]
* PLCB3 (5331): phospholipase C beta 3 [K05858; EC 3.1.4.11]
* PLCB4 (5332): phospholipase C beta 4 [K05858; EC 3.1.4.11]
* PPP1CA (5499): protein phosphatase 1 catalytic subunit alpha [K06269; EC 3.1.3.16]
* PPP1CB (5500): protein phosphatase 1 catalytic subunit beta [K06269; EC 3.1.3.16]
* PPP1CC (5501): protein phosphatase 1 catalytic subunit gamma [K06269; EC 3.1.3.16]
* PPP1R1A (5502): protein phosphatase 1 regulatory inhibitor subunit 1A [K08050]
* PPP3CA (5530): protein phosphatase 3 catalytic subunit alpha [K04348; EC 3.1.3.16]
* PPP3CB (5532): protein phosphatase 3 catalytic subunit beta [K04348; EC 3.1.3.16]
* PPP3CC (5533): protein phosphatase 3 catalytic subunit gamma [K04348; EC 3.1.3.16]
* PPP3R1 (5534): protein phosphatase 3 regulatory subunit B, alpha [K06268]
* PPP3R2 (5535): protein phosphatase 3 regulatory subunit B, beta [K06268]
* PRKACA (5566): protein kinase cAMP-activated catalytic subunit alpha [K04345; EC 2.7.11.11]
* PRKACB (5567): protein kinase cAMP-activated catalytic subunit beta [K04345; EC 2.7.11.11]
* PRKACG (5568): protein kinase cAMP-activated catalytic subunit gamma [K04345; EC 2.7.11.11]
* PRKCA (5578): protein kinase C alpha [K02677; EC 2.7.11.13]
* PRKCB (5579): protein kinase C beta [K02677, K19662; EC 2.7.11.13, 2.7.11.13]
* PRKCG (5582): protein kinase C gamma [K02677, K19663; EC 2.7.11.13, 2.7.11.13]
* MAPK1 (5594): mitogen-activated protein kinase 1 [K04371; EC 2.7.11.24]
* MAPK3 (5595): mitogen-activated protein kinase 3 [K04371; EC 2.7.11.24]
* MAP2K1 (5604): mitogen-activated protein kinase kinase 1 [K04368; EC 2.7.12.2]
* MAP2K2 (5605): mitogen-activated protein kinase kinase 2 [K04369; EC 2.7.12.2]
* RAF1 (5894): Raf-1 proto-oncogene, serine/threonine kinase [K04366; EC 2.7.11.1]
* RAP1A (5906): RAP1A, member of RAS oncogene family [K04353]
* RAP1B (5908): RAP1B, member of RAS oncogene family [K07836]
* RPS6KA1 (6195): ribosomal protein S6 kinase A1 [K04373; EC 2.7.11.1]
* RPS6KA2 (6196): ribosomal protein S6 kinase A2 [K04373; EC 2.7.11.1]
* RPS6KA3 (6197): ribosomal protein S6 kinase A3 [K04373; EC 2.7.11.1]
* BRAF (673): B-Raf proto-oncogene, serine/threonine kinase [K04365; EC 2.7.11.1]
* CACNA1C (775): calcium voltage-gated channel subunit alpha1 C [K04850]
* CALM1 (801): calmodulin 1 [K02183]
* CALM2 (805): calmodulin 2 [K02183]
* CALM3 (808): calmodulin 3 [K02183]
* CALML3 (810): calmodulin like 3 [K02183]
* CAMK4 (814): calcium/calmodulin dependent protein kinase IV [K05869; EC 2.7.11.17]
* CAMK2A (815): calcium/calmodulin dependent protein kinase II alpha [K04515; EC 2.7.11.17]
* CAMK2B (816): calcium/calmodulin dependent protein kinase II beta [K04515; EC 2.7.11.17]
* CAMK2D (817): calcium/calmodulin dependent protein kinase II delta [K04515; EC 2.7.11.17]
* CAMK2G (818): calcium/calmodulin dependent protein kinase II gamma [K04515; EC 2.7.11.17]
* CALML4 (91860): calmodulin like 4 [K02183]

Compounds on the reference map, across all species
L-Glutamate; Calcium cation; Diacylglycerol; Magnesium cation; 3',5'-Cyclic AMP; D-myo-Inositol 1,4,5-trisphosphate; Sodium cation

Network elements
* mGluR5-Ca2+ -apoptotic pathway (N00984): Glutamate -> GRM5 -> GNAQ -> PLCB -> IP3 -> ITPR -> Ca2+ -- MCU -> Ca2+(mito) -- MPTP -> CYCS == APAF1 -> CASP9 -> (CASP3,CASP7)

Related pathways
* MAPK signaling pathway; Calcium signaling pathway; Glutamatergic synapse

References
* Blitzer RD et al. Postsynaptic signaling networks: cellular cogwheels underlying long-term plasticity. Biol Psychiatry 57:113-9 (2005) doi:10.1016/j.biopsych.2004.02.031
* Soderling TR and Derkach VA. Postsynaptic protein phosphorylation and LTP. Trends Neurosci 23:75-80 (2000) doi:10.1016/S0166-2236(99)01490-3
* Poser S and Storm DR. Role of Ca2+-stimulated adenylyl cyclases in LTP and memory formation. Int J Dev Neurosci 19:387-94 (2001) doi:10.1016/S0736-5748(00)00094-0
* Xia Z and Storm DR. The role of calmodulin as a signal integrator for synaptic plasticity. Nat Rev Neurosci 6:267-76 (2005) doi:10.1038/nrn1647
* Purves D and Augustine GJ (ed). Neuroscience Sunderland, Mass.:Sinauer Associates (2004)
* Lynch MA. Long-term potentiation and memory. Physiol Rev 84:87-136 (2004) doi:10.1152/physrev.00014.2003
* Kelly PT et al. Postsynaptic IP3 receptor-mediated Ca2+ release modulates synaptic transmission in hippocampal neurons. Brain Res Mol Brain Res 135:232-48 (2005) doi:10.1016/j.molbrainres.2004.12.018
* Berridge MJ. Neuronal calcium signaling. Neuron 21:13-26 (1998) PMID:9697848
